Drug: Racemethionine (USAN)
KEGG drug D04983
Also called: DL-Methionine (JAN); Padameth (TN)

Properties:
Formula: C5H11NO2S
Exact mass: 149.0511
Mol weight: 149.21

Efficacy:
Urinary acidifier

Classification:
Anatomical Therapeutic Chemical (ATC) classification > V VARIOUS > V03 ALL OTHER THERAPEUTIC PRODUCTS > V03A ALL OTHER THERAPEUTIC PRODUCTS > V03AB Antidotes > V03AB26 Methionine
Risk category of Japanese OTC drugs > Third-class OTC drugs > Inorganic and organic chemicals > Methionine

Comment:
Component of Glycyron (TN), Licothion (TN)
Same as: C01733
ATC code: V03AB26
Chemical structure group: DG01157
Product (mixture): D04993<JP>

Cross-references:
CAS: 59-51-8
PubChem: 47206713
ChEBI: 16811
LigandBox: D04983
J-GLOBAL: J215.361K
